Neolactohexaosylceramides (cpd36083) in ModelSEED biochemistry

formula C59H102N3O33R, charge 0; SMILES *C(=O)N[C@@H](CO[C@@H]1O[C@H](CO)[C@@H](O[C@@H]2O[C@H](CO)[C@H](O)[C@H](O[C@@H]3O[C@H](CO)[C@@H](O[C@@H]4O[C@H](CO)[C@H](O)[C@H](O[C@@H]5O[C@H](CO)[C@@H](O[C@@H]6O[C@H](CO)[C@H](O)[C@H](O)[C@H]6O)[C@H](O)[C@H]5NC(C)=O)[C@H]4O)[C@H](O)[C@H]3NC(C)=O)[C@H]2O)[C@H](O)[C@H]1O)[C@H](O)/C=C/CCCCCCCCCCCCC

Synonyms: (Gal)3 (Glc)1 (GlcNAc)2 (Cer)1; Galbeta1-4GlcNAcbeta1-3Galbeta1-4GlcNAcbeta1-3Galbeta1-4Glcbeta1-1Cer; N-[(2S,3R,4E)-1-{[beta-D-galactopyranosyl-(1->4)-2-acetamido-2-deoxy-beta-D-glucopyranosyl-(1->3)-beta-D-galactopyranosyl-(1->4)-2-acetamido-2-deoxy-beta-D-glucopyranosyl-(1->3)-beta-D-galactopyranosyl-(1->4)-beta-D-glucopyranosyl]oxy}-3-hydroxyoctadec-4-en-2-yl]alkanamide; a (beta-D-galactosyl-1,4-N-acetyl-beta-D-glucosaminyl-1,3)2-beta-D- galactosyl-1,4-beta-D-glucosylceramide; a (beta-D-galactosyl-1,4-N-acetyl-beta-D-glucosaminyl-1,3)2-beta-D-galactosyl-1,4-beta-D-glucosyl-(1<->1)-ceramide; a [beta-D-Gal-(1->4)-beta-D-GlcNAc-(1->3)]2-beta-D-Gal-(1->4)-beta-D-Glc-(1<->1)-ceramide; a [beta-D-galactosyl-(1,4)-N-acetyl-beta-D-glucosaminyl-(1-3)]2-beta-D-galactosyl-1,4-beta-D-glucosyl-(1<->1)-ceramide; a [beta-D-galactosyl-(1->4)-N-acetyl-beta-D-glucosaminyl-(1->3)]2-beta-D-galactosyl-(1->4)-beta-D-glucosyl-(1<->1)-ceramide

MetaCyc Neolactohexaosylceramides; ChEBI 61610

Formed in:
- N-ACETYL-D-GLUCOSAMINYL-13-BETA-D-GALAC + UDP-D-galactopyranose <=> UDP + H+ + Neolactohexaosylceramides (rxn44446)
Consumed in:
- CMP-N-acetylneuraminate + Neolactohexaosylceramides <=> CMP + H+ + Sialyl-23-neolactohexaosylceramides (rxn41967, EC 2.4.99.6)
- UDP-N-acetylglucosamine + Neolactohexaosylceramides <=> UDP + H+ + Neolactoheptaosylceramides (rxn46192)
- GDP-beta-L-fucose + Neolactohexaosylceramides <=> GDP + H+ + III3Fuc-nLc6Cer (rxn52601)